GSK3B (Homo sapiens): relations recorded in NCI Pathway Interaction Database
These relations were computed from reaction records, so a cited paper may support only one of the underlying steps.

GSK3B has its phosphorylation controlled by AKT2 [PMID 9478990, 9582355, 9712142, 12668767, 17478001, 17604717 and 3 more].